A KEGG ortholog group

Pathways
Two-component system (map02020)
Quorum sensing (map02024)

Functional classification
KEGG Orthology (KO) > Brite Hierarchies > Protein families: metabolism > Protein kinases
KEGG Orthology (KO) > Brite Hierarchies > Protein families: signaling and cellular processes > Two-component system
Enzymes > 2. Transferases > 2.7  Transferring phosphorus-containing groups > 2.7.13  Protein-histidine kinases > 2.7.13.3  histidine kinase
Protein kinases > Histidine kinases > OmpR family
Two-component system > OmpR family > QseC-QseB (quorum sensing)

This ortholog is two-component system, OmpR family, sensor histidine kinase QseC.
KEGG ortholog K07645
Symbol: qseC
EC: 2.7.13.3

Genes in model organisms
Escherichia coli K-12 MG1655: qseC
Pseudomonas aeruginosa PAO1: PA2480, pmrB

Cross-references
COG: COG0642
GO: 0000155

References
Sperandio V et al. Quorum sensing Escherichia coli regulators B and C (QseBC): a novel two-component regulatory system involved in the regulation of flagella and motility by quorum sensing in E. coli. Mol Microbiol 43:809-21 (2002) doi:10.1046/j.1365-2958.2002.02803.x
